MNXR175764: 2-oxo-5-chloro-4-pentenoate hydratase

Reaction: 5-chloro-4-hydroxy-2-oxopentanoate (MNXM740520) = (3Z)-5-chloro-2-oxopent-3-enoate (MNXM9883) + H2O (WATER)
Mass and charge balanced.
Compounds:
- 5-chloro-4-hydroxy-2-oxopentanoate (MNXM740520; metacycM:CPD-11020), C5H6ClO4, charge -1, SMILES O=C([O-])C(=O)C[C@H](O)CCl
- (3Z)-5-chloro-2-oxopent-3-enoate (MNXM9883; metacycM:CPD-11169), C5H4ClO3, charge -1, SMILES O=C([O-])C(=O)/C=C\CCl
- H2O (WATER; mnx:WATER), H2O, charge 0, SMILES [H]O[H]

The same reaction in each source database:
- ModelSEED rxn20891 (2-oxo-5-chloro-4-pentenoate hydratase; RXN-10381.c): H2O + 2-oxo-5-chloro-4-pentenoate = 5-chloro-4-hydroxy-2-oxopentanoate
